alexander2 (SBML model, repository ICB-DCM/solverstudy)


Species
- A: initial 1; CL:0000145
- A_im: initial 0; fixed; CL:0000473
- E: initial 0; CL:0000911
- G: initial 1e+08; CHEBI:59132
- R: initial 0; CL:0000903

Reactions
1. r10: A suppression by Tregs of other specificity (inhibition): A => (nothing)
   rate = b1 * A
2. r11: A suppression by R (inhibition): A => (nothing)
   modifier: R (raises the rate)
   rate = sigma1 * A * R
3. r1a: self-antigen uptake (transport): G => (nothing)
   rate = v_max / (k + G) * G
4. r1b: pAPC maturation (conversion): A_im => A
   modifier: G (raises the rate)
   rate = f * v_max / (k + G) * G
5. r2: self-antigen release triggered by E (transport): (nothing) => G
   modifier: E (raises the rate)
   rate = gamma * E
6. r3: R activation by A (stimulation): (nothing) => R
   modifier: A (raises the rate)
   rate = beta * A
7. r4: R activation by A and E (stimulation): (nothing) => R
   modifiers: A (raises the rate), E (raises the rate)
   rate = pi1 * E * A
8. r5: E generation by A (production): (nothing) => E
   modifier: A (raises the rate)
   rate = lambdaE * A
9. r6: A death (consumption): A => (nothing)
   rate = muA * A
10. r7: R death (consumption): R => (nothing)
   rate = muR * R
11. r8: E death (consumption): E => (nothing)
   rate = muE * E
12. r9: G clearance (consumption): G => (nothing)
   rate = muG * G

Rules and equations
- R0 = f * v_max / k * lambdaE * gamma / (mG * mA * muE)
- mG = muG + v_max / k
- mA = b1 + muA

Parameters
b1 = 0.25 per day; beta = 200 per day; f = 0.0001; gamma = 2000 per day; k = 5e+07; lambdaE = 1000 per day; muA = 0.25 per day; muE = 0.25 per day; muG = 5 per day; muR = 0.25 per day; pi1 = 0.016 per day per item; sigma1 = 3e-06 per day per item
v_max = 125000 items per day